OptFlux repository model iMH805_775: Nucleotide Salvage Pathway
Organism: Saccharomyces cerevisiae
98 reactions.

- AMP + ATP <-> 2 ADP in the cytoplasm. adenylate kinase (EC 2.7.4.3), no gene assigned.
- AMP + ATP <-> 2 ADP in the mitochondrion. adenylate kinase, mitochondrial (EC 2.7.4.3), no gene assigned.
- AMP + GTP <-> ADP + GDP in the cytoplasm. adenylate kinase (GTP) (EC 2.7.4.3), no gene assigned.
- AMP + GTP <-> ADP + GDP in the mitochondrion. adenylate kinase (GTP) (EC 2.7.4.3), no gene assigned.
- AMP + ITP <-> ADP + IDP in the mitochondrion. adenylate kinase (ITP), mitochondrial (EC 2.7.4.3), no gene assigned.
- ATP + 2 H2O <-> AMP + 2 H+ + 2 Phosphate in the cytoplasm. ATP diphosphohydrolase (EC 3.6.1.5), no gene assigned. PMID 10409709.
- ATP + H2O <-> ADP + H+ + Phosphate in the cytoplasm. ATP maintenance requirement, no gene assigned.
- CMP + H2O <-> Cytosine + alpha-D-Ribose 5-phosphate in the cytoplasm. CMP nucleosidase, no gene assigned.
- ATP + CMP <-> ADP + CDP in the cytoplasm. cytidylate kinase (CMP), no gene assigned.
- ATP + CDP <-> ADP + CTP in the cytoplasm. nucleoside-diphosphate kinase (ATP:CDP) (EC 2.7.4.6), no gene assigned.
- CTP + Reduced thioredoxin <-> dCTP + H2O + Oxidized thioredoxin in the cytoplasm. ribonucleoside-triphosphate reductase (CTP), no gene assigned.
- dCTP + H+ + H2O <-> dUTP + Ammonium in the cytoplasm. dCTP deaminase (EC 3.5.4.12), no gene assigned.
- ATP + dUDP <-> ADP + dUTP in the cytoplasm. nucleoside-diphosphate kinase (ATP:dUDP) (EC 2.7.4.6), no gene assigned.
- Reduced thioredoxin + UTP <-> dUTP + H2O + Oxidized thioredoxin in the cytoplasm. ribonucleoside-triphosphate reductase (UTP), no gene assigned.
- Reduced thioredoxin + UTP <-> dUTP + H2O + Oxidized thioredoxin in the cytoplasm. ribonucleoside-triphosphate reductase (UTP), no gene assigned.
- ADP + Reduced thioredoxin <-> dADP + H2O + Oxidized thioredoxin in the cytoplasm. ribonucleoside-diphosphate reductase (ADP) (EC 1.17.4.1), no gene assigned.
- ATP + dAMP <-> ADP + dADP in the cytoplasm. deoxyadenylate kinase, no gene assigned.
- ATP + dADP <-> ADP + dATP in the cytoplasm. nucleoside-diphosphate kinase (ATP:dADP) (EC 2.7.4.6), no gene assigned.
- ATP + Reduced thioredoxin <-> dATP + H2O + Oxidized thioredoxin in the cytoplasm. ribonucleoside-triphosphate reductase (ATP), no gene assigned.
- ATP + Reduced thioredoxin <-> dATP + H2O + Oxidized thioredoxin in the cytoplasm. ribonucleoside-triphosphate reductase (ATP), no gene assigned.
- GDP + Reduced thioredoxin <-> dGDP + H2O + Oxidized thioredoxin in the cytoplasm. ribonucleoside-diphosphate reductase (GDP) (EC 1.17.4.1), no gene assigned.
- dGDP + H2O <-> dGMP + H+ + Phosphate in the cytoplasm. nucleoside-diphosphatase (dGDP), no gene assigned.
- dGMP + H2O <-> Deoxyguanosine + Phosphate in the cytoplasm. 5'-nucleotidase (dGMP), no gene assigned.
- Deoxyguanosine + Phosphate <-> 2-Deoxy-D-ribose 1-phosphate + Guanine in the cytoplasm. purine-nucleoside phosphorylase (Deoxyguanosine) (EC 2.4.2.1), no gene assigned.
- Deoxyadenosine + Phosphate <-> 2-Deoxy-D-ribose 1-phosphate + Adenine in the cytoplasm. purine-nucleoside phosphorylase (Deoxyadenosine) (EC 2.4.2.1), no gene assigned.
- Adenine + H+ + H2O <-> Hypoxanthine + Ammonium in the cytoplasm. adenine deaminase (EC 3.5.4.4), no gene assigned.
- Hypoxanthine + 5-Phospho-alpha-D-ribose 1-diphosphate <-> IMP + Diphosphate in the cytoplasm. hypoxanthine phosphoribosyltransferase (Hypoxanthine) (EC 2.4.2.8), no gene assigned.
- ATP + Inosine <-> ADP + H+ + IMP in the cytoplasm. insosine kinase, no gene assigned.
- H2O + IMP <-> Inosine + Phosphate in the cytoplasm. 5'-nucleotidase (IMP), no gene assigned. PMID 12735798.
- Adenosine + H+ + H2O <-> Inosine + Ammonium in the cytoplasm. Adenosine deaminase (EC 3.5.4.4), no gene assigned.
- Inosine + Phosphate <-> Hypoxanthine + alpha-D-Ribose 1-phosphate in the cytoplasm. purine-nucleoside phosphorylase (Inosine) (EC 2.4.2.1), no gene assigned.
- Deoxyinosine + Phosphate <-> 2-Deoxy-D-ribose 1-phosphate + Hypoxanthine in the cytoplasm. purine-nucleoside phosphorylase (Deoxyinosine) (EC 2.4.2.1), no gene assigned.
- Adenosine + Phosphate <-> Adenine + alpha-D-Ribose 1-phosphate in the cytoplasm. purine-nucleoside phosphorylase (Adenosine) (EC 2.4.2.1), no gene assigned.
- Adenosine + H2O <-> Adenine + D-Ribose in the cytoplasm. adenosine hydrolase (EC 3.2.2.3), no gene assigned.
- Adenine + 5-Phospho-alpha-D-ribose 1-diphosphate <-> AMP + Diphosphate in the cytoplasm. adenine phosphoribosyltransferase (EC 2.4.2.7), no gene assigned. PMID 9864350.
- Guanosine + H2O <-> Guanine + D-Ribose in the cytoplasm. gnnuc (EC 3.2.2.3), no gene assigned.
- Guanine + H+ + H2O <-> Ammonium + Xanthine in the cytoplasm. guanine deaminase (EC 3.5.4.3), no gene assigned. PMID 15565584.
- Phosphate + Xanthosine <-> alpha-D-Ribose 1-phosphate + Xanthine in the cytoplasm. purine-nucleoside phosphorylase (Xanthosine) (EC 2.4.2.1), no gene assigned.
- Guanosine + Phosphate <-> Guanine + alpha-D-Ribose 1-phosphate in the cytoplasm. purine-nucleoside phosphorylase (Guanosine) (EC 2.4.2.1), no gene assigned.
- Guanine + 5-Phospho-alpha-D-ribose 1-diphosphate <-> GMP + Diphosphate in the cytoplasm. guanine phosphoribosyltransferase (EC 2.4.2.8), no gene assigned.
- ATP + Guanosine <-> ADP + GMP + H+ in the cytoplasm. guanosine kinase, no gene assigned.
- GTP + 2 H2O <-> GMP + 2 H+ + 2 Phosphate in the cytoplasm. GTP diphosphohydrolase (EC 3.6.1.5), no gene assigned. PMID 10409709.
- GDP + H2O <-> GMP + H+ + Phosphate in the cytoplasm. nucleoside-diphosphatase (GDP) (EC 3.6.1.5), no gene assigned. PMID 10409709.
- GMP + H2O <-> Guanosine + Phosphate in the cytoplasm. 5'-nucleotidase (GMP), no gene assigned.
- Phosphate + Uridine <-> alpha-D-Ribose 1-phosphate + Uracil in the cytoplasm. pyrimidine-nucleoside phosphorylase (uracil), no gene assigned.
- 5-Phospho-alpha-D-ribose 1-diphosphate + Xanthine <-> Diphosphate + Xanthosine 5'-phosphate in the cytoplasm. xanthine phosphoribosyltransferase, no gene assigned.
- H2O + Xanthosine 5'-phosphate <-> Phosphate + Xanthosine in the cytoplasm. 5'-nucleotidase (XMP), no gene assigned.
- ATP + dGDP <-> ADP + dGTP in the cytoplasm. nucleoside-diphosphate kinase (ATP:dGDP) (EC 2.7.4.6), no gene assigned.
- dGTP + H2O <-> dGDP + H+ + Phosphate in the cytoplasm. nucleoside-triphosphatase (dGTP), no gene assigned.
- GDP + Reduced thioredoxin <-> dGDP + H2O + Oxidized thioredoxin in the cytoplasm. ribonucleoside-diphosphate reductase (GDP) (EC 1.17.4.1), no gene assigned.
- CDP + Reduced thioredoxin <-> dCDP + H2O + Oxidized thioredoxin in the cytoplasm. ribonucleoside-diphosphate reductase (CDP) (EC 1.17.4.1), no gene assigned.
- ATP + dCMP <-> ADP + dCDP in the cytoplasm. cytidylate kinase (dCMP), no gene assigned.
- ATP + dCDP <-> ADP + dCTP in the cytoplasm. nucleoside-diphosphate kinase (ATP:dCDP) (EC 2.7.4.6), no gene assigned.
- CTP + Reduced thioredoxin <-> dCTP + H2O + Oxidized thioredoxin in the cytoplasm. ribonucleoside-triphosphate reductase (CTP), no gene assigned.
- Reduced thioredoxin + UDP <-> dUDP + H2O + Oxidized thioredoxin in the cytoplasm. ribonucleoside-diphosphate reductase (UDP) (EC 1.17.4.1), no gene assigned.
- ATP + dUMP <-> ADP + dUDP in the cytoplasm. uridylate kinase (dUMP), no gene assigned.
- Reduced thioredoxin + UDP <-> dUDP + H2O + Oxidized thioredoxin in the cytoplasm. ribonucleoside-diphosphate reductase (UDP) (EC 1.17.4.1), no gene assigned.
- GTP + Reduced thioredoxin <-> dGTP + H2O + Oxidized thioredoxin in the cytoplasm. ribonucleoside-triphosphate reductase (GTP), no gene assigned.
- GTP + Reduced thioredoxin <-> dGTP + H2O + Oxidized thioredoxin in the cytoplasm. ribonucleoside-triphosphate reductase (GTP), no gene assigned.
- ADP + Reduced thioredoxin <-> dADP + H2O + Oxidized thioredoxin in the cytoplasm. ribonucleoside-diphosphate reductase (ADP) (EC 1.17.4.1), no gene assigned.
- ADP + Reduced thioredoxin <-> dADP + H2O + Oxidized thioredoxin in the cytoplasm. ribonucleoside-diphosphate reductase (ADP) (EC 1.17.4.1), no gene assigned.
- ADP + Reduced thioredoxin <-> dADP + H2O + Oxidized thioredoxin in the cytoplasm. ribonucleoside-diphosphate reductase (ADP) (EC 1.17.4.1), no gene assigned.
- CDP + Reduced thioredoxin <-> dCDP + H2O + Oxidized thioredoxin in the cytoplasm. ribonucleoside-diphosphate reductase (CDP) (EC 1.17.4.1), no gene assigned.
- ATP + dTMP <-> ADP + dTDP in the cytoplasm. dTMP kinase (EC 2.7.4.9), no gene assigned.
- ATP + dTDP <-> ADP + dTTP in the cytoplasm. nucleoside-diphosphate kinase (ATP:dTDP) (EC 2.7.4.6), no gene assigned.
- ADP + H2O <-> AMP + H+ + Phosphate in the cytoplasm. nucleoside-diphosphatase (ADP) (EC 3.6.1.5), no gene assigned. PMID 10409709.
- GDP + H2O <-> GMP + H+ + Phosphate in the Golgi. nucleoside-diphosphatase (GDP), Golgi (EC 3.6.1.42), no gene assigned.
- H2O + UDP <-> H+ + Phosphate + UMP in the cytoplasm. nucleoside-diphosphatase (UDP) (EC 3.6.1.5), no gene assigned. PMID 10409709.
- H2O + UMP <-> Phosphate + Uridine in the cytoplasm. 5'-nucleotidase (UMP), no gene assigned. PMID 11934891.
- ATP + UMP <-> ADP + UDP in the cytoplasm. UMP kinase, no gene assigned.
- 2 H2O + UTP <-> 2 H+ + 2 Phosphate + UMP in the cytoplasm. UTP diphosphohydrolase (EC 3.6.1.5), no gene assigned. PMID 10409709.
- ATP + GDP <-> ADP + GTP in the cytoplasm. nucleoside-diphosphate kinase (ATP:GDP) (EC 2.7.4.6), no gene assigned.
- ATP + UDP <-> ADP + UTP in the cytoplasm. nucleoside-diphosphate kinase (ATP:UDP) (EC 2.7.4.6), no gene assigned.
- dUMP + H2O <-> Deoxyuridine + Phosphate in the cytoplasm. 5'-nucleotidase (dUMP), no gene assigned.
- Deoxycytidine + H+ + H2O <-> Deoxyuridine + Ammonium in the cytoplasm. deoxycytidine deaminase (EC 3.5.4.5), no gene assigned.
- dCMP + H2O <-> Deoxycytidine + Phosphate in the cytoplasm. 5'-nucleotidase (dCMP), no gene assigned.
- CMP + H2O <-> Cytidine + Phosphate in the cytoplasm. 5'-nucleotidase (CMP), no gene assigned. PMID 11934891.
- Cytidine + GTP <-> CMP + GDP + H+ in the cytoplasm. cytidine kinase (GTP) (EC 2.7.1.48), no gene assigned.
- dTMP + H2O <-> Phosphate + Thymidine in the cytoplasm. 5'-nucleotidase (dTMP), no gene assigned.
- dAMP + H2O <-> Deoxyadenosine + Phosphate in the cytoplasm. 5'-nucleotidase (dAMP), no gene assigned.
- Deoxyadenosine + H+ + H2O <-> Deoxyinosine + Ammonium in the cytoplasm. Deoxyadenosine deaminase (EC 3.5.4.4), no gene assigned.
- AMP + H2O <-> Adenosine + Phosphate in the cytoplasm. 5'-nucleotidase (AMP), no gene assigned.
- Adenosine + ATP <-> ADP + AMP + H+ in the cytoplasm. adenosine kinase (EC 2.7.1.20), no gene assigned.
- GTP + H2O <-> GDP + H+ + Phosphate in the cytoplasm. nucleoside-triphosphatase (GTP), no gene assigned.
- ADP + Reduced thioredoxin <-> dADP + H2O + Oxidized thioredoxin in the nucleus. ribonucleoside-diphosphate reductase, nuclear (EC 1.17.4.1), no gene assigned.
- ADP + Reduced thioredoxin <-> dADP + H2O + Oxidized thioredoxin in the nucleus. ribonucleoside-diphosphate reductase, nuclear (EC 1.17.4.1), no gene assigned.
- ADP + Reduced thioredoxin <-> dADP + H2O + Oxidized thioredoxin in the nucleus. ribonucleoside-diphosphate reductase, nuclear (EC 1.17.4.1), no gene assigned.
- ADP + Reduced thioredoxin <-> dADP + H2O + Oxidized thioredoxin in the nucleus. ribonucleoside-diphosphate reductase, nuclear (EC 1.17.4.1), no gene assigned.
- GDP + Reduced thioredoxin <-> dGDP + H2O + Oxidized thioredoxin in the nucleus. ribonucleoside-diphosphate reductase (GDP), nuclear (EC 1.17.4.1), no gene assigned.
- GDP + Reduced thioredoxin <-> dGDP + H2O + Oxidized thioredoxin in the nucleus. ribonucleoside-diphosphate reductase (GDP), nuclear (EC 1.17.4.1), no gene assigned.
- CDP + Reduced thioredoxin <-> dCDP + H2O + Oxidized thioredoxin in the nucleus. ribonucleoside-diphosphate reductase (CDP), nuclear (EC 1.17.4.1), no gene assigned.
- CDP + Reduced thioredoxin <-> dCDP + H2O + Oxidized thioredoxin in the nucleus. ribonucleoside-diphosphate reductase (CDP), nuclear (EC 1.17.4.1), no gene assigned.
- Reduced thioredoxin + UDP <-> dUDP + H2O + Oxidized thioredoxin in the nucleus. ribonucleoside-diphosphate reductase (UDP), nuclear (EC 1.17.4.1), no gene assigned.
- ATP + dUMP <-> ADP + dUDP in the nucleus. uridylate kinase (dUMP), nuclear, no gene assigned.
- Reduced thioredoxin + UDP <-> dUDP + H2O + Oxidized thioredoxin in the nucleus. ribonucleoside-diphosphate reductase (UDP), nuclear (EC 1.17.4.1), no gene assigned.
- ATP + UMP <-> ADP + UDP in the nucleus. UMP kinase, nuclear, no gene assigned.
- AMP + ITP <-> ADP + IDP in the cytoplasm. adenylate kinase (ITP) (EC 2.7.4.3), no gene assigned.
- ATP + IDP <-> ADP + ITP in the cytoplasm. nucleoside-diphosphate kinase (ATP:IDP) (EC 2.7.4.6), no gene assigned.